Organism: Synechococcus sp. (strain CC9605)

Member: D-alanine--D-alanine ligase, gene ddl (Syncc9605_0849), UniProt Q3ALB5, EC 6.3.2.4
  2 D-alanine + ATP = D-alanyl-D-alanine + ADP + phosphate + H(+) [RHEA:11224]
  Cofactors: Mg(2+), Mn(2+)
  Location: Cytoplasm
  Evidence for the pathway: by sequence model
Member: Phospho-N-acetylmuramoyl-pentapeptide-transferase, gene mraY (Syncc9605_2682), UniProt Q3AG75, EC 2.7.8.13
  UDP-N-acetyl-alpha-D-muramoyl-L-alanyl-gamma-D-glutamyl-meso-2,6-diaminopimeloyl-D-alanyl-D-alanine + di-trans,octa-cis-undecaprenyl phosphate = di-trans,octa-cis-undecaprenyl diphospho-N-acetyl-alpha-D-muramoyl-L-alanyl-D-glutamyl-meso-2,6-diaminopimeloyl-D-alanyl-D-alanine + UMP [RHEA:28386]
  Cofactors: Mg(2+)
  Location: Cell inner membrane; Multi-pass membrane protein
  Function: Catalyzes the initial step of the lipid cycle reactions in the biosynthesis of the cell wall peptidoglycan: transfers peptidoglycan precursor phospho-MurNAc-pentapeptide from UDP-MurNAc-pentapeptide onto the lipid carrier undecaprenyl phosphate, yielding undecaprenyl-pyrophosphoryl-MurNAc-pentapeptide, known as lipid I.
  Evidence for the pathway: by sequence model
Member: UDP-N-acetylglucosamine 1-carboxyvinyltransferase, gene murA (Syncc9605_0866), UniProt Q3AL98, EC 2.5.1.7
  phosphoenolpyruvate + UDP-N-acetyl-alpha-D-glucosamine = UDP-N-acetyl-3-O-(1-carboxyvinyl)-alpha-D-glucosamine + phosphate [RHEA:18681]
  Location: Cytoplasm
  Evidence for the pathway: by sequence model
Member: UDP-N-acetylenolpyruvoylglucosamine reductase, gene murB (Syncc9605_0028), UniProt Q3ANM5, EC 1.3.1.98
  UDP-N-acetyl-alpha-D-muramate + NADP(+) = UDP-N-acetyl-3-O-(1-carboxyvinyl)-alpha-D-glucosamine + NADPH + H(+) [RHEA:12248]
  Cofactors: FAD
  Location: Cytoplasm
  Function: Cell wall formation.
  Evidence for the pathway: by sequence model
Member: UDP-N-acetylmuramate--L-alanine ligase, gene murC (Syncc9605_0029), UniProt Q3ANM4, EC 6.3.2.8
  UDP-N-acetyl-alpha-D-muramate + L-alanine + ATP = UDP-N-acetyl-alpha-D-muramoyl-L-alanine + ADP + phosphate + H(+) [RHEA:23372]
  Location: Cytoplasm
  Evidence for the pathway: by sequence model
Member: UDP-N-acetylmuramoylalanine--D-glutamate ligase, gene murD (Syncc9605_2153), UniProt Q3AHP0, EC 6.3.2.9
  UDP-N-acetyl-alpha-D-muramoyl-L-alanine + D-glutamate + ATP = UDP-N-acetyl-alpha-D-muramoyl-L-alanyl-D-glutamate + ADP + phosphate + H(+) [RHEA:16429]
  Location: Cytoplasm
  Evidence for the pathway: by sequence model
Member: UDP-N-acetylglucosamine--N-acetylmuramyl-(pentapeptide) pyrophosphoryl-undecaprenol N-acetylglucosamine transferase, gene murG (Syncc9605_2463), UniProt Q3AGT7, EC 2.4.1.227
  di-trans,octa-cis-undecaprenyl diphospho-N-acetyl-alpha-D-muramoyl-L-alanyl-D-glutamyl-meso-2,6-diaminopimeloyl-D-alanyl-D-alanine + UDP-N-acetyl-alpha-D-glucosamine = di-trans,octa-cis-undecaprenyl diphospho-[N-acetyl-alpha-D-glucosaminyl-(1->4)]-N-acetyl-alpha-D-muramoyl-L-alanyl-D-glutamyl-meso-2,6-diaminopimeloyl-D-alanyl-D-alanine + UDP + H(+) [RHEA:31227]
  Location: Cell inner membrane; Peripheral membrane protein; Cytoplasmic side
  Evidence for the pathway: by sequence model
Member: Glutamate racemase, gene murI (Syncc9605_1136), UniProt Q3AKJ1, EC 5.1.1.3
  L-glutamate = D-glutamate [RHEA:12813]
  Evidence for the pathway: by sequence model

Pathway: peptidoglycan biosynthesis (cell wall biogenesis) in Synechococcus sp. (strain CC9605).
